RHEA:30343: FAD + succinate + H(+) = fumarate + FADH2

Left side:
- FAD [FAD(3−)]: CHEBI:57692; formula C27H30N9O15P2, charge -3; SMILES Cc1cc2nc3c(=O)[n-]c(=O)nc-3n(C[C@H](O)[C@H](O)[C@H](O)COP(=O)([O-])OP(=O)([O-])OC[C@H]3O[C@@H](n4cnc5c(N)ncnc54)[C@H](O)[C@@H]3O)c2cc1C
- succinate [succinate(2−)]: CHEBI:30031; formula C4H4O4, charge -2; SMILES O=C([O-])CCC(=O)[O-]
- H(+) [hydron]: CHEBI:15378; formula H, charge 1; SMILES [H+]
Right side:
- fumarate [fumarate(2−)]: CHEBI:29806; formula C4H2O4, charge -2; SMILES O=C([O-])/C=C/C(=O)[O-]
- FADH2 [FADH2(2−)]: CHEBI:58307; formula C27H33N9O15P2, charge -2; SMILES Cc1cc2c(cc1C)N(C[C@H](O)[C@H](O)[C@H](O)COP(=O)([O-])OP(=O)([O-])OC[C@H]1O[C@@H](n3cnc4c(N)ncnc43)[C@H](O)[C@@H]1O)c1[nH]c(=O)[nH]c(=O)c1N2
Reaction SMILES (left to right): CC1=CC2=C(C=C1C)N(C[C@H](O)[C@H](O)[C@H](O)COP(=O)([O-])OP(=O)([O-])OC[C@H]1O[C@@H](N3C=NC4=C3N=CN=C4N)[C@H](O)[C@@H]1O)C1=NC(=O)[N-]C(=O)C1=N2.O=C([O-])CCC(=O)[O-].[H+]>>O=C([O-])/C=C/C(=O)[O-].CC1=CC2=C(C=C1C)N(C[C@H](O)[C@H](O)[C@H](O)COP(=O)([O-])OP(=O)([O-])OC[C@H]1O[C@@H](N3C=NC4=C3N=CN=C4N)[C@H](O)[C@@H]1O)C1=C(N2)C(=O)NC(=O)N1
Status: approved, chemically balanced.
Gene Ontology function: GO:0160308 succinate dehydrogenase (FAD) activity
Cross-references: KEGG R00408
Specific form of: succinate + A = fumarate + AH2 (RHEA:16357)
